L-glutamine:3-amino-2,3-dideoxy-scyllo-inosose aminotransferase
KEGG reaction R08891

Equation
3-Amino-2,3-dideoxy-scyllo-inosose + L-Glutamine <=> 2-Deoxystreptamine + 2-Oxoglutaramate

Compounds
- L-Glutamine (C00064, C5H10N2O3)
- 2-Oxoglutaramate (C00940, C5H7NO4)
- 2-Deoxystreptamine (C02627, C6H14N2O3)
- 3-Amino-2,3-dideoxy-scyllo-inosose (C17581, C6H11NO4)

Substrate-product pairs
- L-Glutamine / 2-Oxoglutaramate (RC00006)
- 2-Deoxystreptamine / 3-Amino-2,3-dideoxy-scyllo-inosose (RC01514)

Pathways
- Neomycin, kanamycin and gentamicin biosynthesis (map00524)
- Biosynthesis of secondary metabolites (map01110)

Enzymes
- L-glutamine:3-amino-2,3-dideoxy-scyllo-inosose aminotransferase (EC 2.6.1.101)

Orthologs
- L-glutamine:2-deoxy-scyllo-inosose/3-amino-2,3-dideoxy-scyllo-inosose aminotransferase (btrR, neoB, K13547)

Cross-references
- RHEA: 34154
